GAT2 (SGD:S000004744)
GO-CAM causal activity model. Organism: Saccharomyces cerevisiae S288C.

Annotated activities:
- GAT2 has DNA-binding transcription factor activity, RNA polymerase II-specific [sequence alignment: PMID 10392447]
- GAT2 acts in regulation of transcription by RNA polymerase II [sequence alignment: PMID 10392447]
- GAT2 has zinc ion binding [automatically integrated combinatorial: PMID 30358795]
Other statements:
- GAT2 has no recorded location [no data found: GO_REF:0000015]